GEMM_RNA_motif regulon
Ralstonia pickettii 12J, RegPrecise 3

Biological process: Second messenger response
Effector: Cyclic diguanylate
Regulator family: RF01051
Regulog: GEMM_RNA_motif - Ralstonia
Regulator type: RNA regulatory element
Size: 1 genes in 1 operons
Method: comparative genomics reconstruction; positions are relative to the first gene's start codon

Regulated operons:
- PF12138. Element: CCAGAGGTCTGGGCA... at -143 (score 45.2). Genes: PF12138 (Rpic_3899): Conserved hypothetical signal peptide protein, PF12138.
